hsa-miR-3160-5p
Homo sapiens, miRTarBase

Content: experimentally tested microRNA to target interactions; genes are those of the organism named

Weak evidence from HITS-CLIP, PMID 19536157 (24):
PPIP5K2, PPP1CB, SKA2, RAD50, NPCA1, CAPS2, CSNK1A1, VPS53, SLC25A26, HAUS5, LAIR1, PDK3, EED, AR, AMOTL2, MAK16, BTN3A2, WNK2, TMEM174, ATP1A1, CPAP, MIDN, HMGCR, KLHL26

Weak evidence from HITS-CLIP, PMID 23313552 (2):
- MINK1 (misshapen like kinase 1)
- RUNX1 (RUNX family transcription factor 1)

Weak evidence from HITS-CLIP, PMID 23824327 (19):
- ATP1A2 (ATPase Na+/K+ transporting subunit alpha 2)
- CD3D (CD3 delta subunit of T-cell receptor complex)
- DCTN5 (dynactin subunit 5)
- EMX2 (empty spiracles homeobox 2)
- GK5 (glycerol kinase 5)
- GRIN2B (glutamate ionotropic receptor NMDA type subunit 2B)
- HOOK1 (hook microtubule tethering protein 1)
- HYPK (huntingtin interacting protein K)
- MPRIP (myosin phosphatase Rho interacting protein)
- PGRMC1 (progesterone receptor membrane component 1)
- PLAAT3 (phospholipase A and acyltransferase 3)
- RAD51L3-RFFL (RAD51L3-RFFL readthrough)
- RFFL (ring finger and FYVE like domain containing E3 ubiquitin protein ligase)
- RICTOR (RPTOR independent companion of MTOR complex 2)
- SERF2 (small EDRK-rich factor 2)
- SRRM4 (serine/arginine repetitive matrix 4)
- UFD1 (ubiquitin recognition factor in ER associated degradation 1)
- ZDHHC20 (zDHHC palmitoyltransferase 20)
- ZFP1 (ZFP1 zinc finger protein)

Weak evidence from HITS-CLIP, PMID 27418678 (1):
LUC7L

Weak evidence from PAR-CLIP, PMID 20371350 (2):
- ZNF616 (zinc finger protein 616)
- KIAA1191 (KIAA1191)

Weak evidence from PAR-CLIP, PMID 21572407 (8):
YOD1 ZNF100 RGMB ZNF267 FYCO1 SNX10 NRAS TNFRSF11A

Weak evidence from PAR-CLIP, PMID 22012620 (2):
- RAB15 (RAB15, member RAS oncogene family)
- TFCP2L1 (transcription factor CP2 like 1)

Weak evidence from PAR-CLIP, PMID 22100165 (2):
TSC22D2, ZSCAN16

Weak evidence from PAR-CLIP, PMID 22291592 (3):
SNX5, PARVA, NEIL2

Weak evidence from PAR-CLIP, PMID 23446348 (3):
KLHL15, MAT2A, SAR1A

Weak evidence from PAR-CLIP, PMID 23592263 (6):
NACC2 PDZD8 DAZAP2 FNDC3A SMIM13 SCD

Weak evidence from PAR-CLIP, PMID 24398324 (1):
SH2B1

Weak evidence from PAR-CLIP, PMID 26701625 (1):
- NLRP9 (NLR family pyrin domain containing 9)

Weak evidence from PAR-CLIP, PMID 27292025 (3):
- H2BC12 (H2B clustered histone 12)
- CCSER2 (coiled-coil serine rich protein 2)
- CDHR1 (cadherin related family member 1)
